# Cebpe (CCAAT/enhancer binding protein epsilon)

Organism: Mus musculus
Source: TRRUST v2
Content: regulatory links found by sentence-based text mining and checked by hand

Targets, direction not stated (1):
- Mxd1 (MAX dimerization protein 1): PMID 14576045
